OptFlux repository model iMA871: Carrier-mediated transport across the mitochondrial membrane
Organism: an organism that the file does not name
28 reactions and 3 genes.

reaction | equation | compartment | EC | gene rule | PMID
1195 | Formate_CH2O2 [cytoplasm] <=> Formate_CH2O2 [mitochondria] | several | - | - | -
1196 | Tetrahydrofolate_C19H23N7O6 [cytoplasm] <=> Tetrahydrofolate_C19H23N7O6 [mitochondria] | several | - | - | -
1197 | 5,10-Methylenetetrahydrofolate_C20H23N7O6 [cytoplasm] <=> 5,10-Methylenetetrahydrofolate_C20H23N7O6 [mitochondria] | several | - | - | -
1198 | Carbamoyl phosphate_CH4NO5P [cytoplasm] <=> Carbamoyl phosphate_CH4NO5P [mitochondria] | several | - | - | -
1199 | 3-oxoadipate_C6H8O5 [cytoplasm] <=> 3-oxoadipate_C6H8O5 [mitochondria] | several | - | - | -
1190 | 2-Oxoglutarate_C5H6O5 [cytoplasm] <=> 2-Oxoglutarate_C5H6O5 [mitochondria] | several | - | - | -
1191 | Oxaloacetate_C4H4O5 [cytoplasm] <=> Oxaloacetate_C4H4O5 [mitochondria] | several | - | g41991 | -
1192 | Succinate_C4H6O4 [cytoplasm] <=> Succinate_C4H6O4 [mitochondria] | several | - | - | -
1193 | Fumarate_C4H4O4 [cytoplasm] <=> Fumarate_C4H4O4 [mitochondria] | several | - | - | -
1188 | (S)-Malate_C4H6O5 [cytoplasm] + cis-Aconitate_C6H6O6 [mitochondria] => cis-Aconitate_C6H6O6 [cytoplasm] + (S)-Malate_C4H6O5 [mitochondria] | several | - | - | -
1187 | (S)-Malate_C4H6O5 [cytoplasm] + Citrate_C6H8O7 [mitochondria] => (S)-Malate_C4H6O5 [mitochondria] + Citrate_C6H8O7 [cytoplasm] | several | - | g136079 or g42578 | -
Phosphate carrier | Orthophosphate_H3O4P [mitochondria] <=> Orthophosphate_H3O4P [cytoplasm] | several | - | - | -
1186 | Pyruvate_C3H4O3 [cytoplasm] => Pyruvate_C3H4O3 [mitochondria] | several | - | - | -
1185 | Urea_CH4N2O [cytoplasm] <=> Urea_CH4N2O [mitochondria] | several | - | - | -
1201 | Glyoxylate_C2H2O3 [cytoplasm] <=> Glyoxylate_C2H2O3 [mitochondria] | several | - | - | -
1200 | 4-Aminobutanoate [cytoplasm] <=> 4-Aminobutanoate [mitochondria] | several | - | - | -
1208 | L-Ornithine_C5H12N2O2 [mitochondria] <=> L-Ornithine_C5H12N2O2 [cytoplasm] | several | - | - | -
1209 | L-Valine_C5H11NO2 [mitochondria] <=> L-Valine_C5H11NO2 [cytoplasm] | several | - | - | -
1206 | L-Leucine_C6H13NO2 [mitochondria] <=> L-Leucine_C6H13NO2 [cytoplasm] | several | - | - | -
1207 | L-Isoleucine_C6H13NO2 [mitochondria] <=> L-Isoleucine_C6H13NO2 [cytoplasm] | several | - | - | -
1204 | L-Arginine_C6H14N4O2 [mitochondria] <=> L-Arginine_C6H14N4O2 [cytoplasm] | several | - | - | -
1205 | L-Aspartate_C4H7NO4 [mitochondria] <=> L-Aspartate_C4H7NO4 [cytoplasm] | several | - | - | -
1202 | Propionate_C3H6O2 [mitochondria] <=> Propionate_C3H6O2 [cytoplasm] | several | - | - | -
1203 | L-Threonine_C4H9NO3 [mitochondria] <=> L-Threonine_C4H9NO3 [cytoplasm] | several | - | - | -
1210 | L-Lysine_C6H14N2O2 [mitochondria] <=> L-Lysine_C6H14N2O2 [cytoplasm] | several | - | - | -
1211 | L-Citrulline_C6H13N3O3 [cytoplasm] <=> L-Citrulline_C6H13N3O3 [mitochondria] | several | - | - | -
1194 | Isocitrate_C6H8O7 [cytoplasm] <=> Isocitrate_C6H8O7 [mitochondria] | several | - | - | -
1189 | (S)-Malate_C4H6O5 [cytoplasm] + Isocitrate_C6H8O7 [mitochondria] => Isocitrate_C6H8O7 [cytoplasm] + (S)-Malate_C4H6O5 [mitochondria] | several | - | - | -

Genes: g41991, g136079, g42578